Mass budget of mercury (Hg) cycling in the estuaries under different stratification conditions at steady state
Salinity-driven stratification enhances riverine mercury export to the coastal ocean. Roland P. Ovbiebo, et al. Estuar Coast Shelf Sci. 2025 Dec;327(NA). PMC12707809, F5

Mass budget of mercury (Hg) cycling in the estuaries under different stratification conditions at steady state. A) Chesapeake Bay (CPB) under slightly stratified conditions during periods of increased river discharge. B) Chesapeake Bay (CPB) under well-mixed conditions during periods of decreased river discharge. C) Hudson River Estuary (HRE) under highly stratified conditions during periods of increased river discharge. D) Hudson River Estuary (HRE) under slightly stratified conditions during periods of decreased river discharge. The inorganic Hg reservoirs are in kmol, and the organic Hg reservoirs are in mol. Each arrow color highlights a distinct pathway in the Hg cycling process, with orange arrows representing external inputs into the water column, purple arrows representing outputs from the water column, green and gray arrows representing biogeochemical transformations between the four main Hg species, and yellow arrows representing the estuarine mixing mechanisms. Tidal inflow and ocean export are shown separately to illustrate the magnitude of each directional flux, but together represent the bidirectional tidal exchange process
